DEFB131A (Homo sapiens): relations recorded in Comparative Toxicogenomics Database

DEFB131A is affected by butanal [PMID 26079696]; pentanal [PMID 26079696].